Organism: Homo sapiens

Regulation collected from pathway and interaction resources:
Binding partners, no direction known: ANKRD28 [HINT, IntAct, SPIKE; PMID 18186651, 24255178, 35271311]; ANKRD44 [HINT, IntAct; PMID 18186651, 24255178, 33961781, 35271311]; ANKRD52 [HINT, IntAct; PMID 18186651, 24255178, 35271311]; NFKBIE [HINT, InnateDB, SPIKE; PMID 14743216, 16769727, 17145710]; PPP6C [HINT, InnateDB, IntAct; PMID 16769727, 18186651, 21187329, 24255178, 28330616, 33961781, 35271311]

Intercellular roles and location: intracellular, transmembrane

Target: PPP6R1
Identifier: Q9UPN7
Protein name: Serine/threonine-protein phosphatase 6 regulatory subunit 1